Complex: PUMA:BCL-2 complex
Organism: Homo sapiens
Complex Portal accession: CPX-1986
Also called: PUMA:BCL-2; PUMA:BCL2; BCL-2:PUMA; BCL2:PUMA; BBC3:BCL-2; BBC3:BCL2; BCL-2:BBC3
Assembly: Heterodimer

BH3 domain-containing PUMA interacts with and inhibits anti-apoptotic BCL-2. May act to prevent BCL-2 from sequestering BID and other pro-apoptotic molecules.

Gene Ontology: positive regulation of apoptotic process (GO:0043065); PUMA-BCL-2 complex (GO:0097142)

Components:
- BCL2 (Apoptosis regulator Bcl-2, UniProt P10415), 1 copy
- BBC3 (Bcl-2-binding component 3, isoforms 1/2, UniProt Q9BXH1), 1 copy

Evidence: physical interaction evidence used in manual assertion (ECO:0000353); intact:EBI-519904
References: PMID 14634621, PMID 25618543